Progress on Ras/MAPK Signaling Research and Targeting in Blood and Solid Cancers
Progress on Ras/MAPK Signaling Research and Targeting in Blood and Solid Cancers. Martha Dillon, et al. Cancers (Basel). 2021 Oct;13(20):5059. PMC8534156, F5

G-protein-coupled receptor subunits Gαs and Gαi interaction with the Ras-Raf pathway. When activated by a ligand, the GPCR is induced to exchange its bound GDP for GTP, freeing the α subunit to act on the cell. αs acts on adenylyl cyclase (AC) to increase the production of the second messenger cAMP from ATP []. In turn, cAMP activates Epac-1 [] and protein kinase A []. Epac-1 and C3G, a downstream molecule from PKA, are guanine-nucleotide exchange factors for Rap-1 and induce the exchange of GDP to GTP to activate it [,]. Both activate Rap-1, which can modulate the activity of BRaf []. Protein Kinase A has other mechanisms of action as well. It can directly prevent the activation of CRaf through phosphorylation. Both activate Rap-1, which can modulate the activity of BRaf []. Protein kinase A has other mechanisms of action as well. It can directly prevent the activation of CRaf through phosphorylation []. It also activates a Ras GEF, RasGRF1, to start the MAPK cascade in certain cells []. In contrast, αi inhibits adenylyl cyclase and produces opposite effects. It also activates a Ras GEF, RasGRF1, to start the MAPK cascade in certain cells []. In contrast, αi inhibits adenylyl cyclase and produces opposite effects.

Text mining of the figure suggests these Homo sapiens genes: GAN, SRC, CBL, CRAT
Text mining of the figure suggests these Mus musculus genes: Rap1gap2, ac, Gan, ag, Src, Cbl, ras, Crat
